Pathway: protein lipoylation via endogenous pathway
Organism: Pyrenophora tritici-repentis (strain Pt-1C-BFP) (Wheat tan spot fungus) (Drechslera tritici-repentis)

Class: Protein modification

Sub-pathway: protein N(6)-(lipoyl)lysine from octanoyl-[acyl-carrier-protein]
Step 2 of 2: Lipoyl synthase, mitochondrial, gene PTRG_06961, UniProt B2WBE8, EC 2.8.1.8
  [[Fe-S] cluster scaffold protein carrying a second [4Fe-4S](2+) cluster] + N(6)-octanoyl-L-lysyl-[protein] + 2 oxidized [2Fe-2S]-[ferredoxin] + 2 S-adenosyl-L-methionine + 4 H(+) = [[Fe-S] cluster scaffold protein] + N(6)-[(R)-dihydrolipoyl]-L-lysyl-[protein] + 4 Fe(3+) + 2 hydrogen sulfide + 2 5'-deoxyadenosine + 2 L-methionine + 2 reduced [2Fe-2S]-[ferredoxin] [RHEA:16585]
  Cofactors: [4Fe-4S] cluster
  Location: Mitochondrion
  Function: Catalyzes the radical-mediated insertion of two sulfur atoms into the C-6 and C-8 positions of the octanoyl moiety bound to the lipoyl domains of lipoate-dependent enzymes, thereby converting the octanoylated domains into lipoylated derivatives.
  Evidence for the pathway: by sequence model
